Prostate tumors
Organism: Homo sapiens
Source: UniProt tissue, tissue

Members (5):
- DERPC, PKN3, SLC5A8, STEAP1, TRPM8